MNXR122551: L-alanine:vanillin aminotransferase

Reaction: L-alanine (MNXM1105732) + vanillin (MNXM754) = pyruvate (MNXM23) + vanillylamine (MNXM6475)
Mass and charge balanced.
Compounds:
- L-alanine (MNXM1105732; chebi:57972), C3H7NO2, charge 0, SMILES C[C@H]([NH3+])C(=O)[O-]
- vanillin (MNXM754; chebi:18346), C8H8O3, charge 0, SMILES COC1=CC(C=O)=CC=C1O
- pyruvate (MNXM23; chebi:15361), C3H3O3, charge -1, SMILES CC(=O)C(=O)[O-]
- vanillylamine (MNXM6475; chebi:149596), C8H12NO2, charge 1, SMILES COC1=C(O)C=CC(C[NH3+])=C1
EC numbers: 2.6.1.119 (vanillin aminotransferase)

The same reaction in each source database:
- KEGG R12622 (L-alanine:vanillin aminotransferase): 4-Hydroxy-3-methoxy-benzaldehyde + L-Alanine <=> Vanillylamine + Pyruvate
- MetaCyc RXN-8925: L-alanine + vanillin <=> pyruvate + vanillylamine
- Rhea 63828: vanillin + L-alanine = vanillylamine + pyruvate
